Curated chemical-gene interactions, Comparative Toxicogenomics Database
Organism: Homo sapiens

Interactions in context:
- the compound inhibits the reaction [CCS protein binds to BACE1 protein] (PMID 16888322)
- [[the compound binds to Chitin] which binds to MUC1 protein] promotes the reaction [[Docetaxel binds to Chitin] which results in decreased expression of MMP9 mRNA] (PMID 30041514)
- [[the compound binds to Chitin] which binds to MUC1 protein] promotes the reaction [[Protein Synthesis Inhibitors binds to Chitin] which results in decreased expression of MMP9 mRNA] (PMID 30041514)
- [the compound binds to Chitin] which binds to MUC1 protein (PMID 30041514)
- [[the compound binds to Chitin] which binds to MUC1 protein] promotes the reaction [[Docetaxel binds to Chitin] which results in decreased expression of VEGFA mRNA] (PMID 30041514)
- [[the compound binds to Chitin] which binds to MUC1 protein] promotes the reaction [[Protein Synthesis Inhibitors binds to Chitin] which results in decreased expression of STAT3 mRNA] (PMID 30041514)
- [[the compound binds to Chitin] which binds to MUC1 protein] promotes the reaction [[Protein Synthesis Inhibitors binds to Chitin] which results in decreased expression of VEGFA mRNA] (PMID 30041514)
- [[the compound binds to Chitin] which binds to MUC1 protein] which results in increased uptake of Docetaxel (PMID 30041514)
- [[the compound binds to Chitin] which binds to MUC1 protein] which results in increased uptake of Protein Synthesis Inhibitors (PMID 30041514)

Effects on cell and tissue processes:
- [[the compound binds to Chitin] which binds to MUC1 protein] promotes the reaction [[Docetaxel binds to Chitin] which results in increased negative regulation of cell population proliferation], in Mammary Glands, Human, Cell Line, Tumor (PMID 30041514)
- [[the compound binds to Chitin] which binds to MUC1 protein] promotes the reaction [[Protein Synthesis Inhibitors binds to Chitin] which results in increased negative regulation of cell population proliferation], in Mammary Glands, Human, Cell Line, Tumor (PMID 30041514)
- [[[the compound binds to Chitin] which binds to MUC1 protein] which results in increased uptake of Protein Synthesis Inhibitors] which results in increased positive regulation of post-transcriptional gene silencing by RNA, in Mammary Glands, Human, Cell Line, Tumor (PMID 30041514)
- [[the compound binds to Chitin] which binds to MUC1 protein] which results in increased xenobiotic transmembrane transport, in Mammary Glands, Human, Cell Line, Tumor (PMID 30041514)

Compound: Aptamers, Nucleotide (MeSH D052157)
